Drug: Eplontersen sodium (JAN/USAN)
KEGG drug D12754
Also called: Wainua (TN)

Properties
* Formula: C296H417N77O156P20S13. 20Na
* Exact mass: 9040.6140
* Mol weight: 9046.05
* Type: Nucleotide Antisense oligonucleotide
* Sequence: DNA, d([2′-O-(2-methoxyethyl) ]m5rU-sp-[2′-O-(2-methoxyethyl) ]m5rC-[2′-O-(2-methoxyethyl) ]m5rU-[2′-O-(2-methoxyethyl) ]m5rU-[2′-O-(2-methoxyethyl) ]rG-G-sp-T-sp-T-sp-A-sp-m5C-sp-A-sp-T-sp-G-sp-A-sp-A-sp-[2′-O-(2-methoxyethyl) ]rA-[2′-O-(2-methoxyethyl) ]m5rU-[2′-O-(2-methoxyethyl) ]m5rC-sp-[2′-O-(2-methoxyethyl) ]m5rC-sp-[2′-O-(2-methoxyethyl) ]m5rC), 5′-[26-[[2-(acetylamino) -2-deoxy-β-D-galactopyranosyl]oxy]-14,14-bis[[3-[[6-[[2-(acetylamino) -2-deoxy-β-D-galactopyranosyl]oxy]hexyl]amino]-3-oxopropoxy]methyl]-8,12,19-trioxo-16-oxa-7,13,20-triazahexacos-1-yl hydrogen phosphate]

Efficacy
* Amyloid fibril deposition inhibitor

Diseases
* Polyneuropathy of hereditary transthyretin-mediated amyloidosis

Targets
* TTR (mRNA)

Pathways of the targets
* Thyroid hormone synthesis (hsa04918)

Classification
* Anatomical Therapeutic Chemical (ATC) classification > N NERVOUS SYSTEM > N07 OTHER NERVOUS SYSTEM DRUGS > N07X OTHER NERVOUS SYSTEM DRUGS > N07XX Other nervous system drugs > N07XX21 Eplontersen
* USP drug classification > Genetic, Enzyme, or Protein Disorder: Replacement, Modifiers, Treatment > Eplontersen
* Target-based classification of drugs > Transporters > Other transporters > Others > TTR
* New drug approvals in the USA [br08319.html] > New molecular entities and new therapeutic biological products
* New drug approvals in Europe [br08329.html] > European public assessment reports (EPAR) authorised medicine
* New drug approvals in the USA, Europe and Japan [br08328.html] > Approval dates by FDA, EMA and PMDA

Comment
* Treatment of transthyretin-mediated amyloidosis
* ATC code: N07XX21
* Product: D12754<US>

Cross-references
* CAS: 2131025-75-5
* PubChem: 497621167
